Organism: Escherichia coli K-12 MG1655
Source: RegulonDB 14.5
Location: 3604393-3605248, forward strand
Promoter sequences: the transcription start is the capital letter

Genes in order:
1. rsmD (b3465): 16S rRNA m2G966 methyltransferase
2. yhhL (b3466): DUF1145 domain-containing protein YhhL

Transcription units:
- rsmD, yhhL. Weak evidence.

Operon: rsmD-yhhL
